Curated lipid reactions of one Arabidopsis thaliana enzyme (SwissLipids):

1. 1 OPC-8 + 1 CoA + 1 ATP => 1 OPC-8-CoA + 1 diphosphate + 1 AMP (RHEA:54889)
2. 1 (10Z,15Z)-12-oxophytodienoate + 1 CoA + 1 ATP => 1 AMP + 1 diphosphate + 1 (10Z,15Z)-12-oxophytodienoyl-CoA (RHEA:54897)
3. ATP + (9Z)-octadecenoate + CoA => (9Z)-octadecenoyl-CoA + diphosphate + AMP (RHEA:33608)
4. ATP + CoA + tetradecanoate => AMP + diphosphate + tetradecanoyl-CoA (RHEA:33620)
5. decanoate + ATP + CoA => decanoyl-CoA + diphosphate + AMP (RHEA:33628)
6. dodecanoate + ATP + CoA => dodecanoyl-CoA + diphosphate + AMP (RHEA:33624)
7. CoA + ATP + hexadecanoate => hexadecanoyl-CoA + diphosphate + AMP (RHEA:30752)
8. CoA + ATP + octadecanoate => AMP + octadecanoyl-CoA + diphosphate (RHEA:33616)
9. 1 ATP + 1 OPC-6 + 1 CoA => 1 OPC-6-CoA + 1 AMP + 1 diphosphate (RHEA:54957)
10. 1 dinor-OPDA + 1 CoA + 1 ATP => 1 diphosphate + 1 AMP + 1 dinor-OPDA-CoA (RHEA:54961)

Together, these records describe 4CLL5 (Peroxisomal OPC-8:0-CoA ligase 1, Q84P21), Arabidopsis thaliana.